A drug group

[Class]
- Hormonal agent

The drug group described above: Progesterone receptor agonist
KEGG drug group DG01666

[Members]
- Norethisterone
- D00182  Norethindrone (USP); Norethisterone (JP19)  <JP/US>
- D00953  Norethindrone acetate (USP); Norethisterone acetate (JAN)  <US>
- D08285  Norethisterone enantate
- D01580  Lynestrenol (JAN/USAN)
- D00950  Levonorgestrel (JAN/USP/INN)  <JP/US>
- D05679  Quingestanol acetate (USAN)
- Megestrol
- D08167  Megestrol (INN)
- D00952  Megestrol acetate (USP)  <US>
- Medroxyprogesterone
- D08166  Medroxyprogesterone (INN)
- D00951  Medroxyprogesterone acetate (JP19/USP)  <JP/US>
- D07220  Norgestrienone (INN)
- D04104  Etonogestrel (USAN/INN)  <US>
- D02367  Desogestrel (USAN/INN)
- D01159  Gestonorone caproate (JAN/USAN)  <JP>
- Hydroxyprogesterone
- D08052  Hydroxyprogesterone (INN)
- D00949  Hydroxyprogesterone caproate (JAN/USP/INN)  <JP/US>
- D08053  Hydroxyprogesterone 17alfa-acetate
- D00066  Progesterone (JP19/USP/INN)  <JP/US>
- D01217  Dydrogesterone (JP19/USP/INN)  <JP>
- D04885  Medrogestone (USAN/INN)
- Nomegestrol
- D07222  Nomegestrol (USAN/INN)
- D08281  Nomegestrol acetate (USAN)
- D07223  Demegestone (INN)
- Chlormadinone
- D07670  Chlormadinone (INN)
- D01299  Chlormadinone acetate (JP19/USAN)  <JP>
- D08431  Promegestone (INN)
- D03799  Dienogest (JAN/USAN/INN)  <JP>
- D01374  Allylestrenol (JAN/INN)
- Etynodiol
- D07939  Etynodiol (INN)
- D01294  Ethynodiol diacetate (JAN/USP)
- D00289  Danazol (JP19/USP/INN)  <JP/US>
- D00954  Norgestrel (JP19/USP/INN)
- D02840  Altrenogest (USAN/INN)
- D04316  Gestodene (USAN/INN)
- D05003  Methynodiol diacetate (USAN)
- D05209  Norgestimate (USP/INN)
- D08429  Proligestone (INN)
